Il1r1+Il1rap
Organism: Mus musculus

Ligands in cell-cell communication lists:
- Il1a (Interleukin-1 alpha): listed by CellChatDB v2, LIANA mouse consensus; IL1 signalling; secreted signaling; KEGG: mmu04060
- Il1b (Interleukin-1 beta): listed by CellChatDB v2, LIANA mouse consensus; IL1 signalling; secreted signaling; KEGG: mmu04060